DIMBOA-glucoside biosynthesis

Organisms with evidence: Aphelandra squarrosa, Coix lacryma-jobi, Triticum aestivum, Zea mays
Source: MetaCyc

Reaction steps:
1. DIBOA-β-D-glucoside + oxygen + 2-oxoglutarate => TRIBOA-β-D-glucoside + succinate + CO2 (EC 1.14.11.59; RXN-6685)
   enzyme: DIMBOA-glucoside dioxygenase [Zea mays], encoded by Bx6 (Q84TC2); located in cytosol
2. S-adenosyl-L-methionine + TRIBOA-β-D-glucoside => DIMBOA-β-D-glucoside + S-adenosyl-L-homocysteine + H+ (EC 2.1.1.241; RXN-6687)
   enzyme: TRIBOA-glucoside 7-O-methyltransferase [Zea mays], encoded by Bx7 (B1P123)

Genes (2): Bx6, Bx7

Identifier: PWY-6950
Synonyms: DIMBOA biosynthesis
Pathway class: Phytoalexin Biosynthesis
Part of: superpathway of benzoxazinoid glucosides biosynthesis
Linked pathways: DIMBOA-β-D-glucoside -> S-adenosyl-L-methionine + DIMBOA-β-D-glucoside => H+ + HMDBOA-glucoside + S-adenosyl-L-homocysteine; DIBOA-glucoside biosynthesis
Expected taxonomic range: Magnoliopsida
Expected taxonomic range: Magnoliopsida
References: PMID 19577780, 18192444, 11314951, 12359519, 12239364, 10804466

Summary:
General Background

Benzoxazinoids were identified in the early 1960s as secondary metabolites of the grasses (including the major agricultural crops maize ( Zea mays), wheat ( Triticum aestivum), and rye ( Secale cereale)) that function as natural pesticides and exhibit allelopathic properties [PMID 10804466]. Benzoxazinoids are synthesized in two subfamilies of the Poaceae and sporadically in single species of the dicots [PMID 19577780]. They play an important role in defense against pests such as insects, pathogenic fungi and bacteria [Niemeyer88]. The most common benzoxazinoids are DIBOA and DIMBOA.

Since the aglycone benzoxazinoids are autotoxic, they are stored in glucosylated forms that have reduced chemical reactivity [PMID 10804466]. The glucosides are stored in the vacuoles [PMID 12239364]. This allows the plants to store the toxic compounds in anticipation of pathogen attacks, prompting the suggestion to name these compounds "phytoanticipins".

For the sythesis of DIBOA-β-D-glucoside, please see DIBOA-glucoside biosynthesis.

About This Pathway

While DIBOA is the main benzoxazinoid in some plants, including barley, in most other benzoxazinoid-producing plants, such as maize, DIBOA-β-D-glucoside is further converted to DIMBOA-β-D-glucoside [PMID 19577780] by a two-step hydroxylation/methylation at position C7, catalyzed by Bx6 and Bx7, respectively [PMID 18192444].

In addition, DIMBOA-β-D-glucoside has been reported to be further methylated in maize into HMDBOA-glucoside [PMID 12359519]. HMDBOA-glucoside is relatively lipophilic amongst benzoxazinoid glucosides, a property that may affect its absorption by pathogens at the site of interaction [PMID 12359519]. A number of defense reaction elicitors (chitin and chitosan fragments, heavy metal ions such as copper and jasmonic acid) have been shown to lead to the production of HDMBOA-glucoside in wheat, maize and Job's Tears plants [PMID 11314951, 12359519].
